C8y-C8y:O1a+*-*+S2x:C8x+C8y-C8x+C8y; S4a-S2x:*-C8y:C8y+O1d+O1d-C8y+O3c+O3c
KEGG reaction class RC03381 (atom-type changes at the reaction centre, the different atoms and the matched atoms)

[Substrate-product pairs]
* 2'-Hydroxybiphenyl-2-sulfinate / Dibenzothiophene-5,5-dioxide

[Reactions]
* Dibenzothiophene-5,5-dioxide + Reduced FMN + Oxygen + NADH <=> 2'-Hydroxybiphenyl-2-sulfinate + FMN + H2O + NAD+ + H+ (R11164)
* Dibenzothiophene-5,5-dioxide + FMN-N5-peroxide <=> 2'-Hydroxybiphenyl-2-sulfinate + FMN-N5-oxide (R12538)
